EC 6.3.5.1, NAD+ synthase (glutamine-hydrolysing) (SABIO-RK enzyme)
Other names: deamido-NAD+:L-glutamine amido-ligase (AMP-forming); NAD synthetase (glutamine-hydrolysing); nicotinamide adenine dinucleotide synthetase (glutamine); desamidonicotinamide adenine dinucleotide amidotransferase; DPN synthetase
Class: Ligases > Forming carbon-nitrogen bonds > Carbon--nitrogen ligases with glutamine as amido-N-donor

Reactions measured:
- ATP + H2O + L-Glutamine + Deamino-NAD+ <-> NAD+ + L-Glutamate + Diphosphate + AMP
- ATP + NH4+ + Deamino-NAD+ <-> NAD+ + H+ + Diphosphate + AMP